uridine(1369) in 16S rRNA + S-adenosyl-L-methionine = 2'-O-methyluridine(1369) in 16S rRNA + S-adenosyl-L-homocysteine + H(+)
Rhea reaction RHEA:47764

Left side:
- uridine(1369) in 16S rRNA: GENERIC:11903; reactive part UMP residue (CHEBI:65315, position 1369)
- S-adenosyl-L-methionine [S-adenosyl-L-methionine zwitterion]: CHEBI:59789; formula C15H23N6O5S, charge 1; SMILES C[S+](CC[C@H]([NH3+])C(=O)[O-])C[C@H]1O[C@@H](n2cnc3c(N)ncnc32)[C@H](O)[C@@H]1O
Right side:
- 2'-O-methyluridine(1369) in 16S rRNA: GENERIC:11904; reactive part 2'-O-methyluridine 5'-phosphate residue (CHEBI:74478, position 1369)
- S-adenosyl-L-homocysteine [S-adenosyl-L-homocysteine zwitterion]: CHEBI:57856; formula C14H20N6O5S, charge 0; SMILES Nc1ncnc2c1ncn2[C@@H]1O[C@H](CSCC[C@H]([NH3+])C(=O)[O-])[C@@H](O)[C@H]1O
- H(+) [hydron]: CHEBI:15378; formula H, charge 1; SMILES [H+]
Reaction SMILES (left to right): *O[C@H]1[C@@H](O)[C@H](N2C=CC(=O)NC2=O)O[C@@H]1COP(*)(=O)[O-].C[S+](CC[C@H]([NH3+])C(=O)[O-])C[C@H]1O[C@@H](N2C=NC3=C2N=CN=C3N)[C@H](O)[C@@H]1O>>*O[C@H]1[C@@H](OC)[C@H](N2C=CC(=O)NC2=O)O[C@@H]1COP(*)(=O)[O-].NC1=NC=NC2=C1N=CN2[C@@H]1O[C@H](CSCC[C@H]([NH3+])C(=O)[O-])[C@@H](O)[C@H]1O.[H+]
Status: approved, chemically balanced.
Gene Ontology function: GO:0008650 rRNA (uridine-2'-O-ribose)-methyltransferase activity
Specific form of: a uridine in rRNA + S-adenosyl-L-methionine = a 2'-O-methyluridine in rRNA + S-adenosyl-L-homocysteine + H(+) (RHEA:54152)

Enzymes curated in Swiss-Prot (2 proteins, 2 organisms):
- Homo sapiens (Human): MRM2, rRNA methyltransferase 2, mitochondrial (Q9UI43; curator inference; PMID:25074936, PMID:32652011, PMID:34135320, PMID:35177605)
- Mus musculus (Mouse): Mrm2, rRNA methyltransferase 2, mitochondrial (Q9CPY0; by similarity)

Literature: PMID:25074936
